Kinetic measurements of one enzymatic reaction
Cavia porcellus: carbonyl reductase (NADPH) (EC 1.1.1.184). Source: Purification and characterization of a novel pyrazole-sensitive carbonyl reductase in guinea pig lung (PMID 6753749).
  forward direction; tissue lung; rate law Michaelis-Menten; pH 6, 25 °C; Km(4-Benzoylpyridine) 0.0033 M, concentration(NADH) 8e-05 M, Vmax 9.014e-05 katal g^-1

Reaction: NADH + 4-Benzoylpyridine <-> Unknown + NAD+ (SABIO-RK)